(1R,2S)-1-Hydroxypropane-1,2,3-tricarboxylate
KEGG compound C00451
Also called: D-threo-Isocitric acid

Properties
* Formula: C6H8O7
* Exact mass: 192.0270
* Mol weight: 192.12

Reactions
* (1R,2S)-1-Hydroxypropane-1,2,3-tricarboxylate <=> (1S,2S)-1-Hydroxypropane-1,2,3-tricarboxylate (R02318, EC 5.1.2.6)

Cross-references
* CAS: 6061-97-8
* PubChem: 3739
* ChEBI: 151 15562
* KNApSAcK: C00001188
* PDB-CCD: ICT[PDBj]
* J-GLOBAL: J8.341K
